MNXR116961: reaction in the MetaNetX namespace

Reaction: NADH (MNXM10) + (4R)-perillyl aldehyde (MNXM147635) + H(+) (MNXM1) + O2 (MNXM735438) = (4R)-4-(1-methylethenyl)-1-cyclohexenecarboxylic acid (MNXM148564) + NAD(+) (MNXM8) + H2O (WATER)
Mass and charge balanced.
Compounds:
- NADH (MNXM10; chebi:57945), C21H27N7O14P2, charge -2, SMILES NC(=O)C1=CN([C@@H]2O[C@H](COP(=O)([O-])OP(=O)([O-])OC[C@H]3O[C@@H](N4C=NC5=C4N=CN=C5N)[C@H](O)[C@@H]3O)[C@@H](O)[C@H]2O)C=CC1
- (4R)-perillyl aldehyde (MNXM147635; metacycM:CPD-17083), C10H14O, charge 0, SMILES C=C(C)[C@H]1CC=C(C=O)CC1
- H(+) (MNXM1; mnx:PROTON), H, charge 1, SMILES [H+]
- O2 (MNXM735438; chebi:15379), O2, charge 0, SMILES O=O
- (4R)-4-(1-methylethenyl)-1-cyclohexenecarboxylic acid (MNXM148564; chebi:109544), C10H14O2, charge 0, SMILES C=C(C)[C@H]1CC=C(C(=O)O)CC1
- NAD(+) (MNXM8; chebi:57540), C21H26N7O14P2, charge -1, SMILES NC(=O)C1=CC=C[N+]([C@@H]2O[C@H](COP(=O)([O-])OP(=O)([O-])OC[C@H]3O[C@@H](N4C=NC5=C4N=CN=C5N)[C@H](O)[C@@H]3O)[C@@H](O)[C@H]2O)=C1
- H2O (WATER; mnx:WATER), H2O, charge 0, SMILES [H]O[H]
EC numbers: 1.14.13

The same reaction in each source database:
- MetaCyc RXN-11462: (4R)-perillyl aldehyde + dioxygen + NADH => (4R)-perillate + H2O + NAD+
- ModelSEED rxn47847: NADH + O2 + (+)-perillyl aldehyde = H2O + NAD + (+)-perillate
